A compound

## Properties
Formula: C13H10N2O
Exact mass: 210.0793
Mol weight: 210.2313

The compound described above: 2-Aminoacridone
KEGG compound C12143
Also called: AMAC

## Cross-references
CAS: 27918-14-5
PubChem: 14290
ChEBI: 31076
NIKKAJI: J88.528B
